Regulon: NtrC regulon
Organism: Burkholderia vietnamiensis G4
Source: RegPrecise 3
Regulator type: Transcription factor
Regulation mode: activator (repressor)
Size: 8 genes in 3 operons
Method: comparative genomics reconstruction; positions are relative to the first gene's start codon
Biological process: Nitrogen assimilation
Effector: Phosphorylated NtrB, signal histidine kinase
Regulator family: Fis
Regulator locus tag: Bcep1808_2226
Regulog: NtrC - Burkholderia

Regulated operons:
Operon amtB
  Site: CGCACCAGACCGGCGCA at -253 (score 4.6)
  amtB (Bcep1808_1116): Ammonia permease
Operon narK-nasD-nasE-nasBA
  Sites: CGCACGGCGATAGTGCT at -303 (score 4); CGCACCACATCTGTGCC at -282 (score 4.1)
  narK (Bcep1808_5046): Nitrate/nitrite antiporter
  nasD (Bcep1808_5045): Nitrite reductase, large subunit (EC 1.7.1.4)
  nasE (Bcep1808_5044): Nitrite reductase, small subunit (EC 1.7.1.4)
  nasBA (Bcep1808_5043): Assimilatory nitrate reductase, large and small subunits protein fusion (EC:1.7.99.4)
Operon glnA-ntrB-ntrC
  Site: TGCACCGAATCGGCGCT at -282 (score 4.8)
  glnA (Bcep1808_2228): Glutamine synthetase type I (EC 6.3.1.2)
  ntrB (Bcep1808_2227): Nitrogen regulation protein NR(II) (EC 2.7.3.-)
  ntrC (Bcep1808_2226): Nitrogen regulation protein NR(I), Fis family
